Proteolysis

Organism: Oryza sativa
Source: Plant Reactome R-OSA-8879031

Part of: Response to cold temperature

Evidence (PubMed): 17855156